an apo-[c-type cytochrome]--CcmH disulfide (cpd48705) in ModelSEED biochemistry

formula C26H36N11O10R8S4, charge 3; SMILES *[NH2+]C(CS)C(=O)NC(*)C(=O)NC(*)C(=O)NC(CSSC[C@H]([NH2+]*)C(=O)N[C@@H](*)C(=O)NC(*)C(=O)N[C@@H](CS)C(=O)N[C@@H](Cc1c[nH]c[nH+]1)C(=O)O*)C(*)=O

MetaCyc CytC-CcmH

Consumed in:
- an apo-[c-type cytochrome]--CcmH disulfide <=> Apocytochromes-c + a CcmH protein with an internal disulfide bridge (rxn57693)
- a heme(III)-bound CcmE protein + an apo-[c-type cytochrome]--CcmH disulfide <=> a CcmE-[c-type cytochrome--CcmH disulfide] complex (rxn57972)